Ortholog: metallo-beta-lactamase class B GIM
KEGG ortholog K19099
Symbol: blaGIM
EC: 3.5.2.6

Pathways:
  beta-Lactam resistance (map01501)

Modules:
  Carbapenem resistance (M00851)

Functional classification:
  KEGG Orthology (KO) > Brite Hierarchies > Protein families: signaling and cellular processes > Antimicrobial resistance genes
  Enzymes > 3. Hydrolases > 3.5  Acting on carbon-nitrogen bonds, other than peptide bonds > 3.5.2  In cyclic amides > 3.5.2.6  beta-lactamase
  Antimicrobial resistance genes > Gene variants > beta-Lactamase genes > Class B [MT]
  Antimicrobial resistance: KEGG signatures [br01600.html] > Signature KOs for antimicrobial resistance

Cross-references:
  COG: COG0491
  GO: 0008800

References:
  Castanheira M et al. Molecular characterization of a beta-lactamase gene, blaGIM-1, encoding a new subclass of metallo-beta-lactamase. Antimicrob Agents Chemother 48:4654-61 (2004) doi:10.1128/AAC.48.12.4654-4661.2004
